Possible Homo sapiens genes, matched automatically to the figure's text: SMAD5, SMAD1, XIAP, SKI, SMAD4, NLK, CTNNB1

Caption: BMP signal transduction. BMP signaling is transduced by both type I and type II transmembrane serine/threonine kinase receptors. BMPs bind to the heteromeric complex of type I and type II receptors. Subsequently, type II receptor phosphorylates type I receptor, which in turn facilitates phosphorylation of R-Smads (Smad1, 5, and 8). R-Smads directly interact with activated type I receptor and are released upon phosphorylation. Following the release from the receptor complex, R-Smads complex with Co-Smad (Smad4) and translocate into the nucleus to modulate the transcription of target genes (canonical BMP-Smad pathway). Independent of the Smads, BMPs may transduce signal via the MAPK p38 pathway. Endogenous mechanisms of BMP signaling inhibition include extracellular antagonists such as noggin and chordin, inhibitory Smads (Smad6 and 7), Sno/Ski, and Smurfs. The small molecule inhibitor dorsomorphin inhibits type I BMP receptors. →: stimuation, ┆---: inhibition, BMPs: bone morphogenetic protein, BMPR: BMP receptor, pSmad: phosphorylated Smad, Smurf: Smad ubiquitination regulatory factor, XIAP: human X-chromosome-linked inhibitor of apoptosis protein, TAK1: TGFβ-activated kinase 1, NLK: Nemo-like kinase, JNK: Jun kinase, MAPK: mitogen-activated protein kinase.
Paper: Bone Morphogenetic Protein Signaling: Implications in Urology. Jeongyun Jeong, et al. Korean J Urol. 2010 Aug;51(8):511-517. PMC2924553, FIG. 1
Pathway figure: BMP signal transduction
